Automatic matches of the figure's words to Homo sapiens gene names (unchecked): 108348018, ATF4, BAS, MMP9, MMP2, SOD2, NLRP3, XBP1, EIF2A, NOX4, KLF4, SRF, CD69, AHR

Caption: Mechanisms of gut microbiota-derived metabolites in aortic diseases. This illustration summarizes the roles of four major classes of gut-derived metabolites in vascular homeostasis and pathology, within the gut-liver-vascular axis. (a) Trimethylamine N-oxide (TMAO), derived from choline, L-carnitine, and phosphatidylcholine via trimethylamine (TMA), induces reactive oxygen species (ROS), endoplasmic reticulum (ER) stress (via PERK-ATF4/5-CHOP), and vascular smooth muscle cell (VSMC) apoptosis. (b) Short-chain fatty acids (SCFAs), like butyrate and propionate, acting through receptors such as GPR41/43 and histone deacetylases (HDACs), reduce ROS, promote Treg differentiation from naive T cells, inhibit NLRP3/NFκB in M1 macrophages, and support a synthetic VSMC phenotype. (c) Secondary bile acids, including ursodeoxycholic acid (UDCA) and tauroursodeoxycholic acid (TUDCA), modulate FXR-CRE2 signaling to decrease ceramide, MMP2/9, and VSMC apoptosis, while inhibiting VSMC apoptosis and ROS via NRF2 and palmitate-serine pathways. (d) Tryptophan metabolism: Under pathological conditions, tryptophan metabolism shifts from the protective gut microbiota-mediated indole pathway to the host-driven kynurenine pathway, contributing to extracellular matrix degradation and disease progression in aneurysms, dissections, and atherosclerosis. This figure was created with Biorender.com
Paper: Metabolic reprogramming in aortic diseases: insights from metabolomics and therapeutic opportunities. Yingjie Liu, et al. Med Rev (2021). 2026 Mar 20;6(2). PMC13134699, F4
Pathway figure: Gut microbiota-derived metabolites in aortic diseases
